A KEGG ortholog group

Functional classification:
  KEGG Orthology (KO) > Not Included in Pathway or Brite > Unclassified: metabolism > Secondary metabolism

The ortholog described above: suppressor of ftsI
KEGG ortholog K04753
Symbol: sufI

Genes in model organisms:
  Escherichia coli K-12 MG1655: ftsP

Cross-references:
  COG: COG2132

References:
  Samaluru H et al. Role of SufI (FtsP) in cell division of Escherichia coli: evidence for its involvement in stabilizing the assembly of the divisome. J Bacteriol 189:8044-52 (2007) PMID:17766410
